Organisms with evidence: Arabidopsis thaliana, Solanum lycopersicum
Source: MetaCyc

Reactions in order:
1. 2 L-arginine + 2 NADPH + 2 H+ + 2 oxygen => 2 Nω-hydroxy-L-arginine + 2 NADP+ + 2 H2O
   enzyme: nitric oxide synthase [Solanum lycopersicum], encoded by NOS
   enzyme: nitric oxide synthase [Homo sapiens], encoded by NOS3 (P29474), NOS2 (P35228), NOS1 (P29475)
2. 2 Nω-hydroxy-L-arginine + NADPH + 2 oxygen => 2 L-citrulline + 2 nitric oxide + NADP+ + 2 H2O + H+
   enzyme: nitric oxide synthase [Solanum lycopersicum], encoded by NOS
   enzyme: nitric oxide synthase [Homo sapiens], encoded by NOS3 (P29474), NOS2 (P35228), NOS1 (P29475)

Genes (4): NOS, NOS3, NOS2, NOS1

Pathway name: nitric oxide biosynthesis I (plants)

Identifier: PWY-6845
Pathway class: Nitric Oxide Biosynthesis
Expected taxonomic range: Viridiplantae
References: PMID 16356941, 19168714, 14526079, 21511908, 17351048

Summary:
The discovery of nitric oxide (NO) as a crucial signal in plants has enhanced and redirected our understanding of many processes in plant physiology. There has been a surge in investigative studies to understand the biosynthesis of NO in both plants and animals. Plant NO biosynthesis appears to be more complex than animal NO synthesis, as it includes nitrite and L-arginine-dependent mechanisms. In animals, NO synthases are the main sources of nitric oxide, these complex enzymes oxidize L-arginine to nitric oxide and L-citrulline [PMID 16356941]. The plant NOS isolated from Arabidopsis thaliana has no sequence similarity with animal NOS, but its role in NO production has been demonstrated. The Arabidopsis mutant AtNOS1 encodes a distinct nitric oxide synthase that regulates growth and hormonal signaling in plants [PMID 14526079].

Evidence has accumulated that the NOS in plants are targeted to plastids and are required for ribosome functions, and also indicates it to be a GTPase [PMID 19168714]. In other studies, it was demonstrated that the disruption of NOS dependent NO synthesis is associated with salt tolerance in plants like Arabidopsis thaliana [PMID 17351048].

In Solanum lycopersicum, NOS generated NO acts downstream of auxin and is involved in regulating Fe-deficiency-induced responses as shown in this study [PMID 21511908]. However, the exact relationship between NO and IAA is not yet clear.
